PAFAH1B3 (platelet-activating factor acetylhydrolase 1b, catalytic subunit 3 (29kDa))
Signalling relations curated in SPIKE. Organism: Homo sapiens.

- Upstream: MYC activates (+) PAFAH1B3 by transcription regulation. MYC putative target genes [Zeller 2006, PMID 17093053]
- Interacts with: COPS6 (IP) [PMID 16169070]; MED31 (IP) [PMID 16169070]; PAFAH1B3 (Y2H) [PMID 16189514]; PAFAH1B3 (Y2H) [PMID 16189514]; BRD7 (IP) [PMID 16169070]; ERG28 (IP) [PMID 16169070]; LNX1 (IP) [PMID 16189514, 16713569]; SETDB1 (IP) [PMID 16169070]; SUMO2 (Y2H) [PMID 16169070, 17145710]; GDF9 (IP) [PMID 16169070]; ECH1 (IP) [PMID 16169070]; LRIF1 (Y2H) [PMID 16169070]; RIF1 (Y2H) [PMID 17145710]; TLE1 (IP) [PMID 16169070]; GBP7 (Y2H) [PMID 16169070]; TP53 (IP) [PMID 16169070, 16713569]; PAFAH1B2 (IP) [PMID 11522926, 16189514]; UNC119 (IP) [PMID 16169070]; TUBB2A (IP) [PMID 16169070]; EEF1A1 (IP) [PMID 16169070]; XRCC6 (IP) [PMID 16169070]; GBP2 (IP) [PMID 16169070]; GAPDH (IP) [PMID 16169070, 16713569]; UBE2O (Y2H) [PMID 19549727]; CCDC90B (Y2H) [PMID 16169070]
- Interacts with: SDCBP2 (IP) [PMID 16189514]; TUBB4B (Y2H) [PMID 16169070]; IGSF21 (Y2H) [PMID 16169070, 17145710]; DDX24 (IP) [PMID 16169070]; PLEKHM1 (IP) [PMID 16169070]; CHMP7 (IP) [PMID 16189514]; CCR5 (Y2H) [PMID 17145710]; ZHX1 (IP) [PMID 16169070, 16713569]; ZBTB16 (IP) [PMID 16169070]; CRMP1 (IP) [PMID 16169070]